OXSR1
Organism: Homo sapiens
Modification: phosphorylation
Protein name: Serine/threonine-protein kinase OSR1

Substrates and sites (the sources may list a subunit or partner of the modifying enzyme):
PAK1: Thr84 [HPRD, KEA, REACH, RLIMS-P, SIGNOR, Sparser; PMID 14707132, 18676754]
SLC12A1: Ser91 [SIGNOR; PMID 21321328]; Thr95 [PhosphoSite]; Thr100 [PhosphoSite, SIGNOR; PMID 21321328]; Thr105 [PhosphoSite, REACH, SIGNOR; PMID 30248150, 21321328]; Thr118 [PhosphoSite]; Ser120 [PhosphoSite]; Ser130 [SIGNOR; PMID 21321328]
SLC12A2: Thr203 [HPRD, KEA, PhosphoSite, SIGNOR; PMID 16669787, 12145304]; Thr207 [HPRD, KEA, PhosphoSite, SIGNOR; PMID 16669787]; Thr212 [HPRD, KEA, PhosphoSite, SIGNOR; PMID 16669787, 12145304]; Thr217 [PhosphoSite]; Thr230 [PhosphoSite]
SLC12A3: Thr46 [PhosphoSite]; Thr55 [PhosphoSite]; Thr60 [PhosphoSite, REACH, SIGNOR; PMID 18270262, 30248150]; Ser73 [PhosphoSite]
SMAD2: Thr220 [PhosphoSite]
SMAD3: Thr179 [PhosphoSite]